Mycobilin b
KEGG compound C21625

Properties
Formula: C34H34N4O7
Exact mass: 610.2427
Mol weight: 610.6564

Reactions
Heme + 3 Reduced acceptor + 3 Oxygen <=> Mycobilin b + Fe2+ + 3 Acceptor + 3 H2O (R11742, EC 1.14.99.57)

Cross-references
PubChem: 340650289
ChEBI: 182173
